vacuolar protein sorting-associated protein IST1
KEGG ortholog K19476
Symbol: IST1

## Pathways
Virion - Hepatitis viruses (map03272)
Endocytosis (map04144)

## Genes in model organisms
Homo sapiens (human): IST1
Mus musculus (house mouse): Ist1
Drosophila melanogaster (fruit fly): Ist1
Caenorhabditis elegans (nematode): istr-1
Saccharomyces cerevisiae (budding yeast): IST1
Rattus norvegicus (rat): Ist1
Danio rerio (zebrafish): ist1

## References
Dimaano C et al. Ist1 regulates Vps4 localization and assembly. Mol Biol Cell 19:465-74 (2008) doi:10.1091/mbc.E07-08-0747
